Pathway figure: ncRNAs affect CDKIs and Myc pathway in cell cycle
Paper: The functional sites of miRNAs and lncRNAs in gastric carcinogenesis. Xiangxiang Wan, et al. Tumour Biol. 2015 Feb;36(2):521-532. PMC4342515, F2
Text mining of the figure suggests these Homo sapiens genes: CCND2, CDK2, DNMT3A, DNMT3B, MIR449A, CDK6, CDK4, CCND1, EIF4E, PIAS3, IGF2BP1, MXD1, MTOR

Caption: ncRNAs affect CDKIs and Myc pathway in cell cycle. MiRNAs and lncRNAs affect gastric cancer cell cycle progression. By regulating CDKIs and their downstream and Myc pathway, onco-ncRNAs promote gastric cancer cell growth. Conversely, tumor suppressor ncRNAs suppress the gastric cancer cell cycle
